4-Methylene-2-oxoglutarate + Ammonia <=> 4-Methyl-L-glutamate + H2O
KEGG reaction R05079

## Equation
4-Methylene-2-oxoglutarate + Ammonia <=> 4-Methyl-L-glutamate + H2O

## Compounds
* H2O (C00001, H2O)
* Ammonia (C00014, NH3)
* 4-Methylene-2-oxoglutarate (C06035, C6H6O5)
* 4-Methyl-L-glutamate (C06234, C6H11NO4)

## Substrate-product pairs
* 4-Methylene-2-oxoglutarate / 4-Methyl-L-glutamate (RC01262)

## Pathways
* C5-Branched dibasic acid metabolism (map00660)
